Curated chemical-gene interactions, Comparative Toxicogenomics Database
Organism: Drosophila melanogaster

The compound results in decreased activity of protein:
- eag, sei (PMID 32553709)

Effects on cell and tissue processes:
- the compound results in increased cellular response to electrical stimulus, in Ganglia, Invertebrate, Neurons (PMID 32553709)
- the compound results in increased evoked excitatory postsynaptic potential, in Abdomen, Muscles, Neuromuscular Junction (PMID 32553709)
- the compound results in increased positive regulation of action potential, in Motor Neurons, Neuromuscular Junction (PMID 32553709)
- [the compound results in increased positive regulation of action potential] which results in increased positive regulation of glutamate secretion, neurotransmission, in Motor Neurons, Neuromuscular Junction (PMID 32553709)
- [[the compound results in increased positive regulation of action potential] which results in increased positive regulation of glutamate secretion, neurotransmission] which results in increased positive regulation of excitatory postsynaptic potential, in Abdomen, Muscles (PMID 32553709)
- [the compound results in increased positive regulation of octopamine signaling pathway] which results in increased positive regulation of calcium-mediated signaling, in Neurons, Efferent, Neuromuscular Junction (PMID 32553709)
- [the compound results in increased positive regulation of octopamine signaling pathway] which results in increased positive regulation of calcium-mediated signaling, in Ganglia, Invertebrate, Neurons (PMID 32553709)
- EAG gene mutant form inhibits the reaction [the compound results in increased positive regulation of excitatory postsynaptic potential], in Abdomen, Muscles, Neuromuscular Junction (PMID 32553709)
- Tetrodotoxin inhibits the reaction [the compound results in increased positive regulation of excitatory postsynaptic potential], in Abdomen, Muscles, Neuromuscular Junction (PMID 32553709)
- the compound results in increased positive regulation of excitatory postsynaptic potential, in Abdomen, Muscles, Neuromuscular Junction (PMID 32553709)
- the compound results in increased positive regulation of membrane depolarization, in Ganglia, Invertebrate, Neurons (PMID 32553709)
- the compound results in increased positive regulation of mini excitatory postsynaptic potential, in Abdomen, Muscles, Neuromuscular Junction (PMID 32553709)
- the compound results in increased positive regulation of octopamine signaling pathway, in Neurons, Efferent, Neuromuscular Junction (PMID 32553709)
- the compound results in increased positive regulation of octopamine signaling pathway, in Ganglia, Invertebrate, Neurons (PMID 32553709)

Compound: Ziram (MeSH D015039)
